Barium
Rattus norvegicus, Comparative Toxicogenomics Database, MeSH D001464

Barium results in decreased activity of protein:
- Kcnj10 (PMID 16331678)

Interactions in context:
- [barium chloride results in increased abundance of Barium] which results in decreased activity of ACHE protein (PMID 31407482)
- CACNA1A protein results in increased transport of Barium (PMID 11313431)
- CACNA1C protein results in increased transport of Barium (PMID 17569661)
- CACNA1D protein results in increased transport of Barium (PMID 17567805)
- 1,2-bis(2-aminophenoxy)ethane-N,N,N',N'-tetraacetic acid affects the reaction [Methacholine Chloride affects the reaction [CACNA1E protein results in increased transport of Barium]] (PMID 12663092)
- 1-(6-((3-methoxyestra-1,3,5(10)-trien-17-yl)amino)hexyl)-1H-pyrrole-2,5-dione inhibits the reaction [Methacholine Chloride affects the reaction [CACNA1E protein results in increased transport of Barium]] (PMID 12663092)
- 4-O-methyl-12-O-tetradecanoylphorbol 13-acetate affects the reaction [CACNA1E protein results in increased transport of Barium] (PMID 12663092)
- Atropine inhibits the reaction [Methacholine Chloride affects the reaction [CACNA1E protein results in increased transport of Barium]] (PMID 12663092)
- CACNA1E protein results in increased transport of Barium (PMID 10627594, 11179973, 12663092)
- Calcium inhibits the reaction [Methacholine Chloride affects the reaction [CACNA1E protein results in increased transport of Barium]] (PMID 12663092)
- Heparin affects the reaction [Methacholine Chloride affects the reaction [CACNA1E protein results in increased transport of Barium]] (PMID 12663092)
- Isradipine inhibits the reaction [CACNA1E protein results in increased transport of Barium] (PMID 11179973)
- Methacholine Chloride affects the reaction [CACNA1E protein results in increased transport of Barium] (PMID 12663092)
- Nickel inhibits the reaction [CACNA1E protein results in increased transport of Barium] (PMID 10627594)
- omega-conotoxin-MVIIC promotes the reaction [Isradipine inhibits the reaction [CACNA1E protein results in increased transport of Barium]] (PMID 11179973)
- Ro 31-8425 inhibits the reaction [4-O-methyl-12-O-tetradecanoylphorbol 13-acetate affects the reaction [CACNA1E protein results in increased transport of Barium]] (PMID 12663092)
- Ro 31-8425 inhibits the reaction [Methacholine Chloride affects the reaction [CACNA1E protein results in increased transport of Barium]] (PMID 12663092)
- SNX 482 inhibits the reaction [CACNA1E protein results in increased transport of Barium] (PMID 10627594, 11179973)
- CACNA2D1 protein affects the transport of Barium (PMID 11313431)
- CACNA2D1 protein results in increased transport of Barium (PMID 15474003)
- CACNB4 protein affects the transport of Barium (PMID 11313431)
- [barium chloride results in increased abundance of Barium] which results in decreased activity of CAT protein (PMID 31407482)
- [CHRNA4 protein co-treated with CHRNB2 protein] affects the reaction [Barium results in increased susceptibility to Acetylcholine] (PMID 12754307)
- [CHRNA4 protein mutant form co-treated with CHRNB2 protein] inhibits the reaction [Barium results in increased susceptibility to Acetylcholine] (PMID 12754307)
- 3-Pyridinecarboxylic acid, 1,4-dihydro-2,6-dimethyl-5-nitro-4-(2-(trifluoromethyl)phenyl)-, Methyl ester inhibits the reaction [DRD2 protein results in decreased transport of Barium] (PMID 11124974)
- [DRD2 protein affects the abundance of Calcium] which results in decreased transport of Barium (PMID 11124974)
- DRD2 protein affects the reaction [N-n-propylnorapomorphine analog results in decreased transport of Barium] (PMID 11124974)
- DRD2 protein affects the reaction [Quinpirole results in decreased transport of Barium] (PMID 11124974)
- DRD2 protein results in decreased transport of Barium (PMID 11124974)
- [DRD2 protein results in increased activity of PLCB1 protein] which results in decreased transport of Barium (PMID 11124974)
- Nifedipine inhibits the reaction [DRD2 protein affects the reaction [Quinpirole results in decreased transport of Barium]] (PMID 11124974)
- [barium chloride results in increased abundance of Barium] which results in increased expression of IL6 protein (PMID 31407482)
- Barium inhibits the reaction [KCNJ14 protein results in increased transport of Potassium] (PMID 10938328)
- Barium inhibits the reaction [KCNK9 protein results in increased transport of Potassium] (PMID 10734076)

Effects on cell and tissue processes:
- [barium chloride results in increased abundance of Barium] which affects cholesterol biosynthetic process, in Plasma (PMID 31407482)
- [[barium chloride results in increased abundance of Barium] which affects cholesterol biosynthetic process] which results in increased abundance of Cholesterol, in Plasma (PMID 31407482)
- [barium chloride results in increased abundance of Barium] which results in increased creatine kinase activity, in Plasma (PMID 31407482)
- [barium chloride results in increased abundance of Barium] which affects glutathione biosynthetic process, in Lung (PMID 31407482)
- [barium chloride results in increased abundance of Barium] which affects glutathione biosynthetic process, in Heart (PMID 31407482)
- [[barium chloride results in increased abundance of Barium] which affects glutathione biosynthetic process] which results in decreased abundance of Glutathione, in Lung (PMID 31407482)
- [[barium chloride results in increased abundance of Barium] which affects glutathione biosynthetic process] which results in decreased abundance of Glutathione, in Heart (PMID 31407482)
- [barium chloride results in increased abundance of Barium] which results in increased inflammatory response, in Heart (PMID 31407482)
- [barium chloride results in increased abundance of Barium] which results in increased lactate dehydrogenase activity, in Plasma (PMID 31407482)
- [barium chloride results in increased abundance of Barium] which affects lipid catabolic process, in Heart (PMID 31407482)
- [barium chloride results in increased abundance of Barium] which affects lipid catabolic process, in Lung (PMID 31407482)
- [1,6-bis(cyclohexyloximinocarbonyl)hexane co-treated with Barium] inhibits the reaction [TRH protein results in increased monoatomic ion channel activity], in Paraventricular Hypothalamic Nucleus, Neurons (PMID 26470810)
- [tricyclodecane-9-yl-xanthogenate co-treated with Barium] inhibits the reaction [TRH protein results in increased monoatomic ion channel activity], in Paraventricular Hypothalamic Nucleus, Neurons (PMID 26470810)
- [barium chloride results in increased abundance of Barium] which affects nitric oxide biosynthetic process, in Heart (PMID 31407482)
- [barium chloride results in increased abundance of Barium] which affects nitric oxide biosynthetic process, in Lung (PMID 31407482)
- [[barium chloride results in increased abundance of Barium] which affects nitric oxide biosynthetic process] which results in increased abundance of Nitric Oxide, in Heart (PMID 31407482)
- [[barium chloride results in increased abundance of Barium] which affects nitric oxide biosynthetic process] which results in increased abundance of Nitric Oxide, in Lung (PMID 31407482)
- apigenin-6,8-di-C-glycopyranoside inhibits the reaction [Barium results in increased small intestine smooth muscle contraction], in Ileum (PMID 23357362)
- Barium results in increased small intestine smooth muscle contraction, in Ileum (PMID 23357362)
- [barium chloride results in increased abundance of Barium] which results in increased smooth muscle contraction, in Aorta (PMID 32991861)
- [barium chloride results in increased abundance of Barium] which results in increased smooth muscle contraction, in Uterus (PMID 32991861)
- [barium chloride results in increased abundance of Barium] which results in increased smooth muscle contraction, in Ileum (PMID 32991861)
- caffeic acid affects the reaction [[barium chloride results in increased abundance of Barium] which results in increased smooth muscle contraction], in Aorta (PMID 32991861)
- caffeic acid affects the reaction [[barium chloride results in increased abundance of Barium] which results in increased smooth muscle contraction], in Uterus (PMID 32991861)
- caffeic acid affects the reaction [[barium chloride results in increased abundance of Barium] which results in increased smooth muscle contraction], in Ileum (PMID 32991861)
- Nifedipine inhibits the reaction [[barium chloride results in increased abundance of Barium] which results in increased smooth muscle contraction], in Aorta (PMID 32991861)
- Nifedipine inhibits the reaction [[barium chloride results in increased abundance of Barium] which results in increased smooth muscle contraction], in Uterus (PMID 32991861)
- Nifedipine inhibits the reaction [[barium chloride results in increased abundance of Barium] which results in increased smooth muscle contraction], in Ileum (PMID 32991861)
- [barium chloride results in increased abundance of Barium] which results in decreased superoxide dismutase activity, in Heart (PMID 31407482)
- [barium chloride results in increased abundance of Barium] which results in decreased superoxide dismutase activity, in Lung (PMID 31407482)
- [barium chloride results in increased abundance of Barium] which affects triglyceride biosynthetic process, in Plasma (PMID 31407482)
- [[barium chloride results in increased abundance of Barium] which affects triglyceride biosynthetic process] which results in increased abundance of Triglycerides, in Plasma (PMID 31407482)
- Barium results in increased vasoconstriction, in Aorta (PMID 39551421)
- Limonene inhibits the reaction [Barium results in increased vasoconstriction], in Aorta (PMID 39551421)
